Organism: Homo sapiens
Source: CORUM
Cell line: HeLa cells, HEK293T cells
Purification: fluorescence technology; western blot
Reference: PMID 11304536

Subunits (2):
- HDAC4 (histone deacetylase 4): Histone deacetylase 4
- NCOR2 (nuclear receptor corepressor 2): Nuclear receptor corepressor 2

Complex: HDAC4-NCOR2 complex
The silencing mediator for retinoic acid and thyroid hormone receptors (SMRT/NCOR2) mediates transcriptional repression by recruiting histone deacetylases (HDACs) to the DNA-bound nuclear receptor complex. SMRTe actively translocates HDAC4 from cytoplasm into the nucleus, and HDAC5 from nucleoplasm into nuclear speckles. Although HDAC4 is located primarily in the cytoplasm, coexpression of SMRTe dramatically translocates HDAC4 from the cytoplasm into the nucleus, where HDAC4 prevents MEF2C from activating muscle differentiation (PMID: 11304536). SMRTe (Q9Y618-4) is a splice variant of NCOR2.
Synonyms: HDAC4-SMRTe complex
Functions: protein import into nucleus; histone deacetylase binding; regulation of muscle cell differentiation
